rnf170 (ZFIN:ZDB-GENE-040426-2572)
GO-CAM causal activity model. Organism: Danio rerio.

Annotated activities:
- rnf170 acts causally upstream of or within chordate embryonic development [PMID 21115467]